Organism: Mus musculus

Receptors in cell-cell communication lists:
- Glp1r (Glucagon-like peptide 1 receptor): listed by Yuzwa 2016

Ligand: Ehmt1
Protein name: Histone-lysine N-methyltransferase EHMT1